CBX1
Type: protein
Organism: Homo sapiens
Identifier: P83916
Protein name: Chromobox protein homolog 1

Curated causal relations that act on it:
EMSY (BRCA2-interacting transcriptional repressor EMSY) up-regulates the activity of CBX1 by binding.
  Evidence (PMID 14651845; Homo sapiens, HeLa cell): The binding sites for HP1β and BS69 with EMSY abut each other, and are found directly adjacent to the ENT domain of EMSY. This demonstrates that EMSY has the capacity to contact directly at least two proteins which contain a Royal Family domain. Since this domain is found in proteins with a chromatin connection, we assume that EMSY functions, at least partly, in the regulation of chromatin.

CSNK2A1 (Casein kinase II subunit alpha) down-regulates CBX1 by phosphorylation at Thr51 (GFSDEDNtWEPEENL).
  Evidence (PMID 19657222; Homo sapiens): Two recent papers suggest that hp1 recruitment to damage sites, rather than its rapid mobilization, is the predominant behaviour exhibited by this protein. Our findings reconcile recent findings in a new model, wherein rapid hp1beta mobilization from dsbs is mediated by its phosphorylation on thr51 by ck2

RNF123 (E3 ubiquitin-protein ligase RNF123) destabilizes CBX1 by polyubiquitination.
  Evidence (PMID 23077635; Homo sapiens): In the present study, we report that HP1α and β undergo proteasomal degradation in lamin A/C knock-down cells and show by ectopic expression, RNAi and binding studies that the RING finger ubiquitin ligase RNF123 is directly involved in HP1 degradation.